Reaction: (11Z,14Z,17Z)-eicosatrienoate + H(+) + CoA = (11Z,14Z,17Z)-eicosatrienoyl-CoA + H2O
Mass and charge balanced.
Compounds:
- (11Z,14Z,17Z)-eicosatrienoate (MNXM1108488; chebi:77223), C20H33O2, charge -1, SMILES CC/C=C\C/C=C\C/C=C\CCCCCCCCCC(=O)[O-]
- H(+) (MNXM1; mnx:PROTON), H, charge 1, SMILES [H+]
- CoA (MNXM727276; chebi:57287), C21H32N7O16P3S, charge -4, SMILES CC(C)(COP(=O)([O-])OP(=O)([O-])OC[C@H]1O[C@@H](N2C=NC3=C2N=CN=C3N)[C@H](O)[C@@H]1OP(=O)([O-])[O-])[C@@H](O)C(=O)NCCC(=O)NCCS
- (11Z,14Z,17Z)-eicosatrienoyl-CoA (MNXM1363913; chebi:74328), C41H64N7O17P3S, charge -4, SMILES CC/C=C\C/C=C\C/C=C\CCCCCCCCCC(=O)SCCNC(=O)CCNC(=O)[C@H](O)C(C)(C)COP(=O)([O-])OP(=O)([O-])OC[C@H]1O[C@@H](N2C=NC3=C2N=CN=C3N)[C@H](O)[C@@H]1OP(=O)([O-])[O-]
- H2O (WATER; mnx:WATER), H2O, charge 0, SMILES [H]O[H]

The same reaction in each source database:
- BiGG: Coenzyme A + H+ + 11Z,14Z,17Z-Eicosatrienoic Acid = H2O H2O + 11Z,14Z,17Z-Eicosatrienoyl Coenzyme A
- KEGG: (11Z,14Z,17Z)-Icosatrienoyl-CoA + H2O <=> CoA + Icosatrienoic acid
- MetaCyc: (11Z,14Z,17Z)-icosatrienoyl-CoA + H2O => (11Z,14Z,17Z)-icosa-11,14,17-trienoate + coenzyme A + H+
- ModelSEED: H2O + (11Z,14Z,17Z)-Icosatrienoyl-CoA = CoA + H+ + ETA
- ModelSEED: H2O + (11Z,14Z,17Z)-icosa-11,14,17-trienoyl-CoA = CoA + H+ + ETA
- VMH: Water + 11Z,14Z,17Z-Eicosatrienoyl Coenzyme A => h + Coenzyme A + 11,14,17-Eicosatrienoic acid

Names: Palmitoyl Coenzyme A Hydrolase; R08192
EC numbers: 3.1.2; 3.1.2.-
Source identifiers: BiGG HMR_0382, KEGG R08192, MetaCyc RXN-12998, ModelSEED rxn11727, ModelSEED rxn42171, VMH HMR_0382
MetaNetX MNXR184460
